Complex: Gata1-Ldb1-Tal1 complex
Organism: Mus musculus
Source: CORUM 5.0

Subunits:
- Gata1
- Ldb1
- Tal1